Regulon: serC regulon
Organism: Agrobacterium tumefaciens str. C58 (Cereon)
Source: RegPrecise 3
Regulator type: RNA regulatory element
Size: 2 genes in 1 operons
Method: comparative genomics reconstruction; positions are relative to the first gene's start codon
Biological process: Serine biosynthesis
Regulator family: RF00517
Regulog: serC - Rhizobiales

Regulated operons:
Operon serC-serA
  Element: GCGGCAGGACACCTC... at -52 (score 62)
  serC (Atu3707): Phosphoserine aminotransferase (EC 2.6.1.52)
  serA (Atu3706): D-3-phosphoglycerate dehydrogenase (EC 1.1.1.95)
